Candidate Homo sapiens genes, from OCR of the figure and alias matching: CRKL, GAB1, MAP4, PTEN, RHEB, GSK3B, RHOA, LIMK2, LIMK1

Caption: Schematic representation of PI3K-Akt pathway’s role in coordinating cytoskeletal dynamics during axon guidance by regulating microtubules, intermediate filaments, and actin networks. (A): PI3K activated by FGFR activation participates in phosphorylation of PIP2 to PIP3. PIP₃ recruits AKT through cCOMPASS and mTORC2. Akt’s Rheb-mTORC1-S6K1/4E-BP1-LIMK axis further modulates actin, with PKC-α providing negative feedback to limit stabilization. FGF signaling integrates these pathways and balances transient actin remodeling and microtubule-IF interactions to guide axon guidance. (B,C): PI3K activates microtubule-associated proteins (e.g., tau via p85 and MAP-4/-2 via p110), while Akt phosphorylates GSK-3β to stabilize microtubules and crosstalk with F-actin depolymerization. Akt also enhances IF synthesis (keratin 8/18 and neurofilaments) for structural support, although the neuronal IF mechanisms remain unclear. (D): Actin dynamics are governed by Rho GTPases: mTORC2 activates RhoA to drive linear F-actin assembly via mDia-profilin and inhibits cofilin via ROCK-LIMK, while mTORC1 derepresses Rac-Arp2/3 for branched actin nucleation, enabling growth cones to switch between exploratory and consolidatory states. Red arrows: the sequence of signals activation
Paper: FGF-Mediated Axon Guidance: Role of Downstream Signaling Pathways in Cytoskeletal Control. Jiyuan Li, et al. Cells. 2025 Jun;14(11). PMC12153588, F6
Pathway figure: PI3K-Akt pathway’s role in coordinating cytoskeletal dynamics during axon guidance by regulating microtubules, intermediate filaments, and actin networks
